A KEGG ortholog group

Functional classification
* KEGG Orthology (KO) > Not Included in Pathway or Brite > Unclassified: metabolism > Energy metabolism

The ortholog described above: MioC protein
KEGG ortholog K06205
Symbol: mioC

Genes in model organisms
* Escherichia coli K-12 MG1655: mioC
* Pseudomonas aeruginosa PAO1: PA3435

Cross-references
* COG: COG0716
